geranoyl-CoA carboxylase
Rhea reaction RHEA:17701

Enzyme classification: EC 6.4.1.5, geranoyl-CoA carboxylase
Equation: geranoyl-CoA + hydrogencarbonate + ATP = 3-(4-methylpent-3-en-1-yl)pent-2-enedioyl-CoA + ADP + phosphate + H(+)
Left side:
- geranoyl-CoA [cis-geranoyl-CoA(4−)]: CHEBI:57377; formula C31H46N7O17P3S, charge -4; SMILES CC(C)=CCC/C(C)=C/C(=O)SCCNC(=O)CCNC(=O)[C@H](O)C(C)(C)COP(=O)([O-])OP(=O)([O-])OC[C@H]1O[C@@H](n2cnc3c(N)ncnc32)[C@H](O)[C@@H]1OP(=O)([O-])[O-]
- hydrogencarbonate: CHEBI:17544; formula CHO3, charge -1; SMILES O=C([O-])O
- ATP [ATP(4−)]: CHEBI:30616; formula C10H12N5O13P3, charge -4; SMILES Nc1ncnc2c1ncn2[C@@H]1O[C@H](COP(=O)([O-])OP(=O)([O-])OP(=O)([O-])[O-])[C@@H](O)[C@H]1O
Right side:
- 3-(4-methylpent-3-en-1-yl)pent-2-enedioyl-CoA [3-(4-methylpent-3-en-1-yl)pent-2-enedioyl-CoA(5−)]: CHEBI:57339; formula C32H45N7O19P3S, charge -5; SMILES CC(C)=CCC/C(=C\C(=O)SCCNC(=O)CCNC(=O)[C@H](O)C(C)(C)COP(=O)([O-])OP(=O)([O-])OC[C@H]1O[C@@H](n2cnc3c(N)ncnc32)[C@H](O)[C@@H]1OP(=O)([O-])[O-])CC(=O)[O-]
- ADP [ADP(3−)]: CHEBI:456216; formula C10H12N5O10P2, charge -3; SMILES Nc1ncnc2c1ncn2[C@@H]1O[C@H](COP(=O)([O-])OP(=O)([O-])[O-])[C@@H](O)[C@H]1O
- phosphate [hydrogenphosphate]: CHEBI:43474; formula HO4P, charge -2; SMILES O=P([O-])([O-])O
- H(+) [hydron]: CHEBI:15378; formula H, charge 1; SMILES [H+]
Reaction SMILES (left to right): CC(C)=CCC/C(C)=C/C(=O)SCCNC(=O)CCNC(=O)[C@H](O)C(C)(C)COP(=O)([O-])OP(=O)([O-])OC[C@H]1O[C@@H](N2C=NC3=C2N=CN=C3N)[C@H](O)[C@@H]1OP(=O)([O-])[O-].O=C([O-])O.NC1=NC=NC2=C1N=CN2[C@@H]1O[C@H](COP(=O)([O-])OP(=O)([O-])OP(=O)([O-])[O-])[C@@H](O)[C@H]1O>>CC(C)=CCC/C(=C\C(=O)SCCNC(=O)CCNC(=O)[C@H](O)C(C)(C)COP(=O)([O-])OP(=O)([O-])OC[C@H]1O[C@@H](N2C=NC3=C2N=CN=C3N)[C@H](O)[C@@H]1OP(=O)([O-])[O-])CC(=O)[O-].NC1=NC=NC2=C1N=CN2[C@@H]1O[C@H](COP(=O)([O-])OP(=O)([O-])[O-])[C@@H](O)[C@H]1O.O=P([O-])([O-])O.[H+]
Status: approved, chemically balanced.
Gene Ontology function: GO:0047925 geranoyl-CoA carboxylase activity
Cross-references: MetaCyc GERANOYL-COA-CARBOXYLASE-RXN; KEGG R03494

Literature: PMID:14087299
